2-methylbutanoyl-CoA + H2O = 2-methylbutanoate + CoA + H(+)
Rhea reaction RHEA:66980

Left side:
- 2-methylbutanoyl-CoA [2-methylbutanoyl-CoA(4−)]: CHEBI:57336; formula C26H40N7O17P3S, charge -4; SMILES CCC(C)C(=O)SCCNC(=O)CCNC(=O)[C@H](O)C(C)(C)COP(=O)([O-])OP(=O)([O-])OC[C@H]1O[C@@H](n2cnc3c(N)ncnc32)[C@H](O)[C@@H]1OP(=O)([O-])[O-]
- H2O [water]: CHEBI:15377; formula H2O, charge 0; SMILES O
Right side:
- 2-methylbutanoate [2-methylbutyrate]: CHEBI:48946; formula C5H9O2, charge -1; SMILES CCC(C)C(=O)[O-]
- CoA [coenzyme A(4−)]: CHEBI:57287; formula C21H32N7O16P3S, charge -4; SMILES CC(C)(COP(=O)([O-])OP(=O)([O-])OC[C@H]1O[C@@H](n2cnc3c(N)ncnc32)[C@H](O)[C@@H]1OP(=O)([O-])[O-])[C@@H](O)C(=O)NCCC(=O)NCCS
- H(+) [hydron]: CHEBI:15378; formula H, charge 1; SMILES [H+]
Reaction SMILES (left to right): CCC(C)C(=O)SCCNC(=O)CCNC(=O)[C@H](O)C(C)(C)COP(=O)([O-])OP(=O)([O-])OC[C@H]1O[C@@H](N2C=NC3=C2N=CN=C3N)[C@H](O)[C@@H]1OP(=O)([O-])[O-].[H]O[H]>>CCC(C)C(=O)[O-].CC(C)(COP(=O)([O-])OP(=O)([O-])OC[C@H]1O[C@@H](N2C=NC3=C2N=CN=C3N)[C@H](O)[C@@H]1OP(=O)([O-])[O-])[C@@H](O)C(=O)NCCC(=O)NCCS.[H+]
Status: approved, chemically balanced.
Gene Ontology function: GO:0141126 short-chain fatty acyl-CoA hydrolase activity
Specific form of: a short-chain fatty acyl-CoA + H2O = a short-chain fatty acid + CoA + H(+) (RHEA:68180)

Enzymes curated in Swiss-Prot (1 proteins, 1 organisms):
- Humulus lupulus (European hop): TE4, Acyl-coenzyme A thioesterase 4, mitochondrial (S4TF94; physiological direction left-to-right; experimental; PMID:23300257)

Literature: PMID:23300257
